A KEGG ortholog group

[Reactions catalysed]
3 ATP <=> pppA2'p5'A2'p5'A + 2 Diphosphate (R10909)
n ATP <=> 2-5A + (n-1) Diphosphate (R10910)

[Pathways]
NOD-like receptor signaling pathway (map04621)
Hepatitis C (map05160)
Measles (map05162)
Influenza A (map05164)
Herpes simplex virus 1 infection (map05168)
Epstein-Barr virus infection (map05169)
Coronavirus disease - COVID-19 (map05171)

[Diseases]
Primary immunodeficiency disease (H01725)
Autoinflammation and autoimmunity, systemic, with immune dysregulation (H03012)

[Functional classification]
Enzymes > 2. Transferases > 2.7  Transferring phosphorus-containing groups > 2.7.7  Nucleotidyltransferases > 2.7.7.84  2'-5' oligoadenylate synthase

This ortholog is 2'-5'-oligoadenylate synthetase.
KEGG ortholog K14216
Symbol: OAS
EC: 2.7.7.84

[Genes in model organisms]
Homo sapiens (human): OAS1, OAS2, OAS3
Mus musculus (house mouse): Oas1g, Oas1b, Oas3, Oas2, Oas1a
Rattus norvegicus (rat): Oas1a, Oas1b, Oas1i, Oas2, Oas3

[References]
Benech P et al. Structure of two forms of the interferon-induced (2'-5') oligo A synthetase of human cells based on cDNAs and gene sequences. EMBO J 4:2249-56 (1985) PMID:2416561
Marie I and Hovanessian AG. The 69-kDa 2-5A synthetase is composed of two homologous and adjacent functional domains. J Biol Chem 267:9933-9 (1992) PMID:1577824
Ito M et al. Molecular basis of T cell-mediated recognition of pancreatic cancer cells. Cancer Res 61:2038-46 (2001)
